Puchalka2008 - Genome-scale metabolic network of Pseudomonas putida (iJP815) (BioModels MODEL1507180044): genome-scale metabolic model of Pseudomonas putida
Puchalka2008 - Genome-scale metabolic network of Pseudomonas putida (iJP815)
This model is described in the article:
Genome-scale reconstruction and analysis of the Pseudomonas putida KT2440 metabolic network facilitates applications in biotechnology.
Puchałka J, Oberhardt MA, Godinho M, Bielecka A, Regenhardt D, Timmis KN, Papin JA, Martins dos Santos VA.
PLoS Comput. Biol. 2008 Oct; 4(10): e1000210
A cornerstone of biotechnology is the use of microorganisms for the efficient production of chemicals and the elimination of harmful waste. Pseudomonas putida is an archetype of such microbes due to its metabolic versatility, stress resistance, amenability to genetic modifications, and vast potential for environmental and industrial applications. To address both the elucidation of the metabolic wiring in P. putida and its uses in biocatalysis, in particular for the production of non-growth-related biochemicals, we developed and present here a genome-scale constraint-based model of the metabolism of P. putida KT2440. Network reconstruction and flux balance analysis (FBA) enabled definition of the structure of the metabolic network, identification of knowledge gaps, and pin-pointing of essential metabolic functions, facilitating thereby the refinement of gene annotations. FBA and flux variability analysis were used to analyze the properties, potential, and limits of the model. These analyses allowed identification, under various conditions, of key features of metabolism such as growth yield, resource distribution, network robustness, and gene essentiality. The model was validated with data from continuous cell cultures, high-throughput phenotyping data, (13)C-measurement of internal flux distributions, and specifically generated knock-out mutants. Auxotrophy was correctly predicted in 75% of the cases. These systematic analyses revealed that the metabolic network structure is t

The model has 948 reactions, 892 metabolites and 818 genes. Metabolites by compartment: cytosol 827, extra_organism 65.

Subsystems (reactions, genes):
- Reactions with no subsystem: 803, 658
- Transport reactions: 78, 176
- Exchange and demand reactions: 67, 0

Biomass reaction Biomass paleco new: 171000 ATP + 2150 NAD+ + 50 NADH + 400 NADPH + 130 NADP+ + 6 CoA + 10 FAD + 1000 AMP + 50 Acetyl-CoA + 250000 L-Glutamate + 3000 UDPglucose + 582000 Glycine + 488000 L-Alanine + 203000 GTP + 326000 L-Lysine + 229000 L-Aspartate + 281000 L-Arginine + 126000 CTP + 250000 L-Glutamine + 205000 L-Serine + 146000 L-Methionine + 136000 UTP + 54000 L-Tryptophan + 176000 L-Phenylalanine + 450 H+ + 131000 L-Tyrosine + 3 Succinyl-CoA + 87000 L-Cysteine + 428000 L-Leucine + 24700 dATP + 35000 Putrescine + 90000 L-Histidine + 210000 L-Proline + 229000 L-Asparagine + 154000 Glycogen + 402000 L-Valine + 241000 L-Threonine + 25400 dGTP + 35000 Spermidine + 276000 L-Isoleucine + 50000 5-Methyltetrahydrofolate + 25400 dCTP + 24700 dTTP + 129 Cardiolipin (Ecoli) ** + 8400 lipopolysaccharide (Ecoli) + 1935 Phosphatidylethanolamine (Ecoli) ** + 27600 Peptidoglycan subunit of Escherichia coli + 464 Phospatidylglycerol (Ecoli) ** + 52 phosphatidylserine (Ecoli) ** => 5081000 H2O + 2000 Orthophosphate + 730200 Pyrophosphate + 1000000 Biomass